methyl farnesoate
Daphnia magna, Comparative Toxicogenomics Database, MeSH C032429

Methyl farnesoate results in increased expression of mRNA:
- ANCE, AQP3B, CHEK1, CYT-B5, DPEP1, MFAS, PISD, TREH, TXNDC17 (PMID 27553699)

Methyl farnesoate results in decreased expression of mRNA:
- MCM8, PKA-R2, SC5D (PMID 27553699)

Effects on cell and tissue processes:
- methyl farnesoate results in increased lipid biosynthetic process (PMID 26747981)
